(+)-Larreatricin (cpd31099) in ModelSEED biochemistry

formula C18H20O3, charge 0, mass 284.1412; SMILES C[C@@H]1[C@H](C)[C@H](c2ccc(O)cc2)O[C@H]1c1ccc(O)cc1; InChIKey PIBJADPEZQHMQS-FVEFGIFQSA-N

Synonyms: (2R,3R,4S,5R)-2,5-bis(4-hydroxyphenyl)-3,4-dimethyltetrahydrofuran; (2R,3R,4S,5R)-2,5-di(4-hydroxyphenyl)-3,4-dimethyltetrahydrofuran; 4,4'-[(2R,3R,4S,5R)-3,4-dimethyltetrahydrofuran-2,5-diyl]diphenol

KEGG C20430; MetaCyc CPD-14400; ChEBI 67153

Consumed in:
- O2 + AH2 + (+)-Larreatricin <=> H2O + A + (+)-3'-Hydroxylarreatricin (rxn40070, EC 1.14.99.47)
- O2 + Donor-H2 + (+)-Larreatricin <=> H2O + Acceptor + (+)-3'-hydroxylarreatricin (rxn45261, EC 1.14.99.47)
- O2 + 2 H+ + Donor-H2 + (+)-Larreatricin <=> H2O + Sulfur-Acceptors + (+)-3'-hydroxylarreatricin (rxn50273)